PRIM1 (primase, DNA, polypeptide 1 (49kDa))
Signalling relations curated in SPIKE. Organism: Homo sapiens.

Member of: Primase (complex)
Interacts with: HSPA5 [PMID 14743216]; CHUK [PMID 14743216]; NFKB2 [PMID 14743216]; FBXW11 [PMID 14743216]; HSP90AB1 [PMID 14743216]; POLA2 (IP) [PMID 16189514]; HSP90AA1 [PMID 14743216]; RUVBL2 [PMID 14743216]; NFKB1 [PMID 14743216]; EPPK1 [PMID 14743216]; TUBGCP2 [PMID 14743216]; FBXW7 [PMID 14743216]; SMARCA4 [PMID 14743216]; DYNC1H1 [PMID 14743216]; SNAP91 [PMID 14743216]; HSPA8 [PMID 14743216]; IKBKB [PMID 14743216]; NFKBIA [PMID 14743216]; TUBA3C [PMID 14743216]; TRAF3 [PMID 14743216]; POLA1 (Y2H) [PMID 17145710]; EEF1A2 [PMID 14743216]; CROT [PMID 14743216]; HSPA9 [PMID 14743216]; TIMM50 [PMID 14743216]
Interacts with: TUBB [PMID 14743216]; MRPL38 (IP) [PMID 16169070]; MAP4K4 [PMID 14743216]; HSP90B3P [PMID 14743216]; BTRC [PMID 14743216]; CCT3 [PMID 14743216]; HNRNPH1 [PMID 14743216]; KRT10 [PMID 14743216]; CLTC [PMID 14743216]; NFKBIE [PMID 14743216]; USP9X [PMID 14743216]; COMMD1 [PMID 15799966]; ACTG1 [PMID 14743216]; RUVBL1 [PMID 14743216]; CKB [PMID 14743216]; RPS27A [PMID 14743216]; NFKBIB [PMID 14743216]; IKBKG [PMID 14743216]; SEC16A [PMID 14743216]; PSMC5 [PMID 14743216]; PSMC6 [PMID 14743216]; PSMA6 [PMID 14743216]; PSMB5 [PMID 14743216]; PSMA3 [PMID 14743216]